Curated chemical-gene interactions, Comparative Toxicogenomics Database
Organism: Homo sapiens

Interactions in context:
- the compound affects the reaction [CXCL8 protein affects the reaction [[sodium arsenite results in increased abundance of Arsenic] which affects the expression of CCND1 protein]] (PMID 33396024)
- the compound affects the reaction [[sodium arsenite results in increased abundance of Arsenic] which affects the expression of CCND1 protein] (PMID 33396024)
- the compound inhibits the reaction [CXCL8 protein promotes the reaction [[sodium arsenite results in increased abundance of Arsenic] which results in decreased expression of CDH1 mRNA]] (PMID 33396024)
- the compound inhibits the reaction [CXCL8 protein promotes the reaction [[sodium arsenite results in increased abundance of Arsenic] which results in decreased expression of CDH1 protein]] (PMID 33396024)
- the compound inhibits the reaction [CXCL8 protein promotes the reaction [[sodium arsenite results in increased abundance of Arsenic] which results in increased expression of SNAI1 mRNA]] (PMID 33396024)
- the compound inhibits the reaction [CXCL8 protein promotes the reaction [[sodium arsenite results in increased abundance of Arsenic] which results in increased expression of SNAI2 mRNA]] (PMID 33396024)
- the compound inhibits the reaction [CXCL8 protein promotes the reaction [[sodium arsenite results in increased abundance of Arsenic] which results in increased expression of TWIST1 mRNA]] (PMID 33396024)
- the compound inhibits the reaction [CXCL8 protein promotes the reaction [[sodium arsenite results in increased abundance of Arsenic] which results in increased expression of VIM mRNA]] (PMID 33396024)
- the compound inhibits the reaction [CXCL8 protein promotes the reaction [[sodium arsenite results in increased abundance of Arsenic] which results in increased expression of VIM protein]] (PMID 33396024)
- the compound inhibits the reaction [ERBB2 protein promotes the reaction [[sodium arsenite results in increased abundance of Arsenic] which results in increased expression of CXCL8 mRNA]] (PMID 33396024)
- the compound inhibits the reaction [ERBB2 protein promotes the reaction [[sodium arsenite results in increased abundance of Arsenic] which results in increased secretion of CXCL8 protein]] (PMID 33396024)
- the compound inhibits the reaction [[sodium arsenite results in increased abundance of Arsenic] which results in increased expression of CXCL8 mRNA] (PMID 33396024)
- the compound inhibits the reaction [[sodium arsenite results in increased abundance of Arsenic] which results in increased secretion of CXCL8 protein] (PMID 33396024)
- the compound affects the reaction [[sodium arsenite results in increased abundance of Arsenic] which affects the expression of PCNA protein] (PMID 33396024)
- the compound inhibits the reaction [[sodium arsenite results in increased abundance of Arsenic] which results in increased expression of SNAI1 mRNA] (PMID 33396024)
- the compound inhibits the reaction [[sodium arsenite results in increased abundance of Arsenic] which results in increased expression of SNAI2 mRNA] (PMID 33396024)
- the compound inhibits the reaction [[sodium arsenite results in increased abundance of Arsenic] which results in increased expression of TWIST1 mRNA] (PMID 33396024)

Effects on cell and tissue processes:
- the compound affects the reaction [Nicotine inhibits the reaction [Cisplatin results in increased apoptotic process]], in Lung, Epithelial Cells, Cell Line, Tumor (PMID 16601104)
- the compound affects the reaction [Nicotine inhibits the reaction [Gemcitabine results in increased apoptotic process]], in Lung, Epithelial Cells, Cell Line, Tumor (PMID 16601104)
- the compound affects the reaction [Nicotine inhibits the reaction [Paclitaxel results in increased apoptotic process]], in Lung, Epithelial Cells, Cell Line, Tumor (PMID 16601104)
- the compound results in decreased vasculogenesis, in Skin, Cell Line, Tumor (PMID 27616325)
- nonachlor inhibits the reaction [the compound results in decreased vasculogenesis], in Skin, Cell Line, Tumor (PMID 27616325)

Compound: LY 290042 (MeSH C549075)
